# small subunit ribosomal protein S8
KEGG ortholog K02994
Symbol: RP-S8, MRPS8, rpsH

[Pathways]
- Ribosome (map03010)

[Functional classification]
- KEGG Orthology (KO) > Brite Hierarchies > Protein families: genetic information processing > Ribosome
- Ribosome > Ribosomal proteins > Mitochondria/ Chloroplast > Small subunit
- Ribosome > Ribosomal proteins > Bacteria > Small subunit
- Ribosome > Ribosomal proteins > Archaea > Small subunit
- Ribosomal proteins [br01610.html] > Ribosomal proteins in prokaryotes and eukaryotes

[Genes in model organisms]
- Saccharomyces cerevisiae (budding yeast): MRPS8
- Arabidopsis thaliana (thale cress): rps8
- Escherichia coli K-12 MG1655: rpsH
- Bacillus subtilis subsp. subtilis 168: rpsH
- Schizosaccharomyces pombe (fission yeast): mrps8
- Oryza sativa japonica (Japanese rice): rps8
- Mycobacterium tuberculosis H37Rv: rpsH
- Pseudomonas aeruginosa PAO1: rpsH
- Synechocystis sp. PCC 6803: rps8

[Cross-references]
- COG: COG0096
- GO: 0022627

[References]
- Arnold RJ and Reilly JP. Observation of Escherichia coli ribosomal proteins and their posttranslational modifications by mass spectrometry. Anal Biochem 269:105-12 (1999) doi:10.1006/abio.1998.3077
